Pathway figure: Major metabolic pathway of serotonin (5-hydroxytryptamine) and dopamine (DA) to Phase I and Phase II metabolites (sulfate, S; glucuronide, G)
Paper: The UDP-glucuronosyltransferases of the blood-brain barrier: their role in drug metabolism and detoxication. Mohamed Ouzzine, et al. Front Cell Neurosci. 2014;8:349. PMC4211562, Figure 3

Caption: Major metabolic pathway of serotonin (5-hydroxytryptamine) and dopamine (DA) to Phase I and Phase II metabolites (sulfate, S; glucuronide, G). Monoamine oxidase (MAO), aldehyde dehydrogenase (ADH) 3,4-dihydrophenylacetic acid (DOPAC), homovanillic acid (HVA), catechol-O-methyltransferases (COMT), 5-hydroxyindoleacetic acid (5-HIAA). Main sulfo- and glucuronoconjugate found in human brain are indicated by arrows (data from Suominen et al., ).
